# HcpR regulon

Organism: Clostridium tetani E88
Source: RegPrecise 3
Regulator type: Transcription factor
Regulation mode: activator
Size: 9 genes in 7 operons
Method: comparative genomics reconstruction; positions are relative to the first gene's start codon

Regulated operons:
Operon frdX
  Site: ACGTAACATTCGTTACAG at -93 (score 5.6)
  frdX (CTC01972): 4Fe-4S ferredoxin iron-sulfur binding domain protein
Operon Cbei_4355
  Site: TCGTAACATACGTTACTT at -73 (score 5.4)
  Cbei_4355 (CTC02534): Conserved protein
Operon hcpR
  Site: CAGTAACCATAGTTACTA at -20 (score 5.4)
  hcpR (CTC00896): Nitric oxide-resposive transcriptional regulator HcpR, Crp family
Operon CTC00439
  Site: TAGTAACATAAGTTACAG at -108 (score 5.9)
  CTC00439: conserved protein
Operon CTC00897-CTC00898
  Site: TAGTAACTATGGTTACTG at -98 (score 5.4)
  CTC00897: conserved protein, permease-related
  CTC00898: 4Fe-4S binding domain
Operon CTC01608-CTC01607
  Site: TGGTAACTAATGTTACAT at -79 (score 5.7)
  CTC01608: Conserved protein
  CTC01607: Conserved protein
Operon hcp
  Site: TTGTAACATTTGTTACCG at -106 (score 6.1)
  hcp (CTC00410): Hydroxylamine reductase (EC 1.7.-.-)

Biological process: Nitrosative stress response
Effector: Nitric oxide
Regulator family: CRP
Regulator locus tag: CTC01969, CTC00896
Regulog: HcpR - Clostridia-1
